MNXR103285: PSSA1 hs 18 1 18 2

Reaction: Phosphatidylcholine (homo sapiens, C18:1, C18:2) + L-serine = Ps hs 18 1 18 2 + choline
Not balanced or not checked.

The same reaction in each source database:
- BiGG PSSA1_hs_18_1_18_2 (PSSA1 hs 18 1 18 2): L-Serine + Phosphatidylcholine (homo sapiens, C18:1, C18:2) = Choline C5H14NO + Ps hs 18 1 18 2[c]
